# MMP3
Class: enzyme
Family: M10: Matrix metallopeptidase
Genes: human MMP3; mouse Mmp3; rat Mmp3

Ligands:
- CGS-27023A (inhibitor, inhibition; pIC50 7.8; human; PMID 21514700)
- CM-352 (inhibitor, inhibition; pIC50 7.9; human; PMID 25686022)
- UK-356618 (inhibitor, inhibition; pIC50 8.2; human; PMID 11229774)
- batimastat (inhibitor, inhibition, non-selective; pIC50 9.2; human; PMID 9548812)
- ilomastat (inhibitor, inhibition, non-selective; pIC50 7.5; human; PMID 35687819)
- marimastat (inhibitor, inhibition, non-selective; pIC50 6.6; human; PMID 9364582)